Glutamate drain in Arabidopsis thaliana
Subsystem of OptFlux repository model AraGEM, a genome-scale metabolic model of Arabidopsis thaliana. It holds 1 reaction.

1. Bc6
   L-Glutamyl-tRNA(Glu)_c [cytosol] → L-Glutamate_biomass [biomass] + tRNA(Glu)_c [cytosol]